MNXR175770: RXN-10435.c

Reaction: diphosphate (MNXM11) + (-)-Jasmonoyl-L-isoleucine (MNXM1370399) + AMP (MNXM728294) = ATP (MNXM3) + L-isoleucine (MNXM728337) + jasmonate (MNXM733252)
Mass and charge balanced.
EC numbers: 6.3.-.-; 6.3.2.52 (jasmonoyl--L-amino acid ligase)

The same reaction in each source database:
- MetaCyc RXN-18359: (-)-jasmonate + L-isoleucine + ATP => (-)-jasmonoyl-L-isoleucine + AMP + diphosphate + H+
- ModelSEED rxn20909 (RXN-10435.c): ATP + L-Isoleucine + Jasmonate = PPi + AMP + 2 H+ + (-)-Jasmonoyl-L-isoleucine
- ModelSEED rxn20910 (RXN-10435.v): ATP + L-Isoleucine + Jasmonate = PPi + AMP + 2 H+ + (-)-Jasmonoyl-L-isoleucine
